Ubn1 (MGI:MGI:1891307)
Organism: Mus musculus
Type: Gene Ontology causal activity model

Annotated activities:
- Ubn1 acts causally upstream of or within keratinocyte differentiation [author statement supported by traceable reference: PMID 10725330]
- Ubn1 has transcription factor binding [sequence orthology: PMID 10725330]
Other statements:
- Ubn1 (located in nucleus) [sequence orthology: PMID 10725330]